MNXR111652: R08071

Reaction: 2 H(+) (MNXM1) + Dihydrozeatin riboside (MNXM5720) + phosphate (MNXM9) = Dihydrozeatin riboside monophosphate (MNXM6250) + H2O (WATER)
Mass and charge balanced.
Compounds:
- H(+) (MNXM1; mnx:PROTON), H, charge 1, SMILES [H+]
- Dihydrozeatin riboside (MNXM5720; chebi:80498), C15H23N5O5, charge 0, SMILES CC(CO)CCNC1=NC=NC2=C1N=CN2[C@@H]1O[C@H](CO)[C@@H](O)[C@H]1O
- phosphate (MNXM9; chebi:43474), HO4P, charge -2, SMILES [H]OP(=O)([O-])[O-]
- Dihydrozeatin riboside monophosphate (MNXM6250; chebi:80496), C15H24N5O8P, charge 0, SMILES CC(CO)CCNC1=NC=NC2=C1N=CN2[C@@H]1O[C@H](COP(=O)(O)O)[C@@H](O)[C@H]1O
- H2O (WATER; mnx:WATER), H2O, charge 0, SMILES [H]O[H]

The same reaction in each source database:
- KEGG R08071: Dihydrozeatin riboside monophosphate + H2O <=> Dihydrozeatin riboside + Orthophosphate
- ModelSEED rxn07860 (R08071): H2O + Dihydrozeatin riboside monophosphate = Phosphate + Dihydrozeatin riboside
